YDJC (Homo sapiens): relations recorded in Comparative Toxicogenomics Database
Gene-to-gene relations here were derived automatically, often by joining two papers through a shared chemical. They need not mean that one gene acts on the other.

YDJC has its expression controlled by INS [PMID 28628672].
YDJC has its state changed by AQP7 [PMID 11972053, 32406909]; AQP9 [PMID 11972053, 19341753, 32406909]; AS3MT [PMID 28537708, 32406909]; CTSL [PMID 23968587, 32406909]; GSTO1 [PMID 16930657, 32406909]; PNP [PMID 12928150, 19248796, 32406909]; SLCO1B1 [PMID 16479312, 32406909].
YDJC is affected by 2-palmitoylglycerol [PMID 37199045]; 3-isobutyl-1-methyl-7H-xanthine [PMID 28628672]; Copper [PMID 20971185]; acrylamide [PMID 32763439]; all-trans-retinoic acid [PMID 33167477]; arsenite(3-) [PMID 32406909]; atrazine [PMID 22378314]; benzo[a]pyrene [PMID 27901495]; bisphenol A [PMID 28628672]; cyclosporin A [PMID 20106945]; dexamethasone [PMID 28628672]; diuron [PMID 35967413]; doxorubicin [PMID 29803840]; indometacin [PMID 28628672]; methotrexate [PMID 24449571]; perfluorononanoic acid [PMID 32588087]; sodium arsenite [PMID 22714537]; sunitinib [PMID 31533062]; temozolomide [PMID 31758290]; urethane [PMID 28818685]; valproic acid [PMID 29154799].
YDJC is in a complex with G3BP1.